Carotenoid biosynthesis in Cereibacter sphaeroides (strain ATCC 17023 / DSM 158 / JCM 6121 / CCUG 31486 / LMG 2827 / NBRC 12203 / NCIMB 8253 / ATH 2.4.1.) (Rhodobacter sphaeroides)

Class: Carotenoid biosynthesis

Member: Phytoene desaturase (neurosporene-forming), gene crtI (RHOS4_18760), UniProt P54980, EC 1.3.99.28
  15-cis-phytoene + 3 A = all-trans-neurosporene + 3 AH2 [RHEA:30599]
  Cofactors: FAD
  Function: Converts phytoene into all-trans-neurosporene as the major product, via the intermediary of phytofluene and zeta-carotene, by the introduction of three double bonds.
